A KEGG ortholog group

Name of this ortholog: CRM-domain containing factor CFM, chloroplastic
KEGG ortholog K27708
Symbol: CFM

[Genes in model organisms]
* Arabidopsis thaliana (thale cress): CFM2, EMB1865, CFM3A, CFM3B, AT4G29750
* Oryza sativa japonica (Japanese rice): 4336085, 4339536, 4346858, CFM3
